Reaction: succinyl-CoA + Enzyme N6-(dihydrolipoyl)lysine = CoA + [Dihydrolipoyllysine-residue succinyltransferase] S-succinyldihydrolipoyllysine
Not balanced or not checked.
Compounds:
- succinyl-CoA (MNXM1104774; chebi:57292), C25H35N7O19P3S, charge -5, SMILES CC(C)(COP(=O)([O-])OP(=O)([O-])OC[C@H]1O[C@@H](N2C=NC3=C2N=CN=C3N)[C@H](O)[C@@H]1OP(=O)([O-])[O-])[C@@H](O)C(=O)NCCC(=O)NCCSC(=O)CCC(=O)[O-]
- Enzyme N6-(dihydrolipoyl)lysine (MNXM731216; keggC:C15973), C8H16NOS2*, charge 0, SMILES [*]NC(=O)CCCC[C@@H](S)CCS
- CoA (MNXM727276; chebi:57287), C21H32N7O16P3S, charge -4, SMILES CC(C)(COP(=O)([O-])OP(=O)([O-])OC[C@H]1O[C@@H](N2C=NC3=C2N=CN=C3N)[C@H](O)[C@@H]1OP(=O)([O-])[O-])[C@@H](O)C(=O)NCCC(=O)NCCS
- [Dihydrolipoyllysine-residue succinyltransferase] S-succinyldihydrolipoyllysine (MNXM738208; keggC:C16254), C12H20NO4S2*, charge 0, SMILES [*]NC(=O)CCCC[C@@H](S)CCSC(=O)CCC(=O)O

The same reaction in each source database:
- KEGG: Succinyl-CoA + Enzyme N6-(dihydrolipoyl)lysine <=> CoA + [Dihydrolipoyllysine-residue succinyltransferase] S-succinyldihydrolipoyllysine

Names: succinyl-CoA:enzyme N6-(dihydrolipoyl)lysine S-succinyltransferase; dihydrolipoyllysine-residue succinyltransferase
EC numbers: 2.3.1.61 (dihydrolipoyllysine-residue succinyltransferase)
Source identifiers: KEGG R02570
MetaNetX MNXR107585
